Beta-glucuronidase (gene GUSB, UniProt P08236, HMDBP00839, locus 7q21.11); also called Beta-G1

Organism: Homo sapiens
Type: enzyme
EC: 3.2.1.31
Location: Lysosome
General function: Involved in hydrolase activity, hydrolyzing O-glycosyl compounds
Specific function: Plays an important role in the degradation of dermatan and keratan sulfates.
Domains: Glyco_hydro_2 (PF00703), Glyco_hydro_2_C (PF02836), Glyco_hydro_2_N (PF02837)

Reactions
A beta-D-glucuronoside + Water = D-Glucuronic acid + an alcohol (experimental data)
Water + beta-D-Glucuronoside = D-Glucuronic acid + Alcohol (experimental data; R01478)
reaction R04979 (experimental data)
reaction R07818 (experimental data)
reaction R08127 (experimental data)
reaction R08260 (experimental data)

Associated metabolites
3-Methoxy-4-hydroxyphenylglycol glucuronide; Valproic acid glucuronide; Cotinine glucuronide; trans-3-Hydroxycotinine glucuronide; Nicotine glucuronide; Isovalerylglucuronide; Lithocholate 3-O-glucuronide; Cholic acid glucuronide; Glycochenodeoxycholic acid 3-glucuronide; Deoxycholic acid 3-glucuronide; Androsterone glucuronide; Retinoyl b-glucuronide; Testosterone glucuronide; Bilirubin diglucuronide; 2-Methoxyestrone 3-glucuronide; Estrone glucuronide; Etiocholanolone glucuronide; 5-alpha-Dihydrotestosterone glucuronide; 17-beta-Estradiol-3-glucuronide; 2-Methoxy-estradiol-17b 3-glucuronide; Estriol-16-Glucuronide; 1-Salicylate glucuronide; Beta-D-Glucopyranuronic acid; 4-Hydroxyandrostenedione glucuronide; Acetaminophen glucuronide; 17-beta-Estradiol glucuronide; Pregnanediol 3-O-glucuronide; Indoxyl glucuronide; Cortolone-3-glucuronide; 3,17-Androstanediol glucuronide; 17-alpha-Estradiol-3-glucuronide; Phenethylamine glucuronide; Benzoyl glucuronide (Benzoic acid); Ethyl glucuronide; Thyroxine glucuronide; Dehydroisoandrosterone 3-glucuronide; Tyramine glucuronide; Dopamine glucuronide; Cholesterol glucuronide; Palmitoyl glucuronide; Bilirubin glucuronide; Ketoprofen glucuronide; Estriol-3-glucuronide; Epinephrine glucuronide; 6-Dehydrotestosterone glucuronide; 11-Oxo-androsterone glucuronide; 3-alpha-Androstanediol glucuronide; Retinyl beta-glucuronide; Dextrorphan O-glucuronide; 25-Hydroxyvitamin D2-25-glucuronide; Ibuprofen glucuronide; Vitamin D2 3-glucuronide; Aldosterone 18-glucuronide; Triiodothyronine glucuronide; Octanoylglucuronide; Dehydroepiandrosterone 3-glucuronide; Estradiol-17alpha 3-D-glucuronoside; 2-Phenylethanol glucuronide; 11-beta-Hydroxyandrosterone-3-glucuronide; 3-alpha,20-alpha-Dihydroxy-5-beta-pregnane 3-glucuronide; 15-Hydroxynorandrostene-3,17-dione glucuronide; Cholestane-3,7,12,25-tetrol-3-glucuronide; Estriol 3-sulfate 16-glucuronide; Tetrahydroaldosterone-3-glucuronide; 17-beta-estradiol 3-sulfate-17-(beta-D-glucuronide); 17-Hydroxyandrostane-3-glucuronide; 25-Hydroxyvitamin D2 25-(beta-glucuronide); (23S)-23,25-dihdroxy-24-oxovitamine D3 23-(beta-glucuronide); 6-Hydroxy-5-methoxyindole glucuronide; 5-Hydroxy-6-methoxyindole glucuronide; 11-Hydroxyprogesterone 11-glucuronide; 3-alpha-hydroxy-5-alpha-androstane-17-one 3-D-glucuronide; D-Glucuronic acid; Urobilinogen; Keratan; Dermatan sulfate; Water; Estriol-17-glucuronide; Propyl alcohol; 1-Butanol; Isobutanol; 1-Pentanol; 1-Hexanol; Isopropyl alcohol; D-Mannose (PMID 17139284, 17016423); Luteolin 7-O-[beta-D-glucuronosyl-(1->2)-beta-D-glucuronide]-4'-O-beta-D-glucuronide; Luteolin 7-O-[beta-D-glucuronosyl-(1->2)-beta-D-glucuronide]; SN38 glucuronide; SN-38

Pathways
Acute Intermittent Porphyria (SMP00344); Congenital Erythropoietic Porphyria (CEP) or Gunther Disease (SMP00345); Drug metabolism - other enzymes (map00983); Glycogen synthetase deficiency (SMP00552); Glycogenosis, Type III. Cori disease, Debrancher glycogenosis (SMP00553); Glycogenosis, Type IV. Amylopectinosis, Anderson disease (SMP00554); Glycogenosis, Type VI. Hers disease (SMP00555); Glycosaminoglycan degradation (map00531); Hereditary Coproporphyria (HCP) (SMP00342); Lysosome (map04142); Mucopolysaccharidosis VI. Sly syndrome (SMP00556); Pentose and glucuronate interconversions (map00040); Porphyria Variegata (PV) (SMP00346); Porphyrin and chlorophyll metabolism (map00860); Porphyrin Metabolism (SMP00024); Starch and Sucrose Metabolism (SMP00058); Starch and sucrose metabolism (map00500); Sucrase-isomaltase deficiency (SMP00557)

Gene Ontology
Biological process: small molecule metabolic process; carbohydrate metabolic process; hyaluronan catabolic process
Cellular component: lysosomal lumen
Function: ion binding; cation binding; binding; catalytic activity; hydrolase activity; hydrolase activity, acting on glycosyl bonds; hydrolase activity, hydrolyzing o-glycosyl compounds
Molecular function: cation binding; beta-glucuronidase activity
Process: metabolic process; primary metabolic process; carbohydrate metabolic process

References
PMID 19159218, PMID 15489334, PMID 12690205, PMID 16335952, PMID 12853948, PMID 3468507, PMID 1916806, PMID 1311180, PMID 3924735, PMID 11568288, PMID 12754519, PMID 8599764, PMID 19224584, PMID 8111412, PMID 8111413, PMID 1702266, PMID 7680524, PMID 8089138, PMID 7573038, PMID 7633414, PMID 8644704, PMID 8707294, PMID 9099834, PMID 9490302, PMID 12859417, PMID 12522561